Reaction: H(+) + NADPH + N-Demethylnarwedine = NADP(+) + Norgalanthamine
Mass and charge balanced.

The same reaction in each source database:
- KEGG: N-Demethylnarwedine + NADPH <=> Norgalanthamine + NADP+
- ModelSEED: NADPH + H+ + N-Demethylnarwedine = NADP + Norgalanthamine

Names: R08442
EC numbers: 1.1.1.-
Source identifiers: KEGG R08442, ModelSEED rxn12088
MetaNetX MNXR111987
